Bethanechol Action Pathway (SMP0126361, PW127956)

Organism: Homo sapiens
Category: Metabolite Pathway / Drug Action

Description
Bethanechol is a muscarinic agonist used to treat postoperative and postpartum nonobstructive functional urinary retention and neurogenic atony of the bladder with retention. It can be found under the brand name Duvoid. Bethanechol is a synthetic ester that was initially synthesized in 1935. As a cholinergic agent, bethanechol is similar in structure and pharmacological function to acetylcholine and is used in specific cases when stimulation of the parasympathetic nervous system is necessary. For example, bethanechol is readily used to treat postoperative or postpartum urinary retention. An advantage of bethanechol is that in contrast to acetylcholine, bethanechol is not degraded by cholinesterase allowing its effects to be longer-lasting. When taken orally or administered by injection, Bethanechol binds to and activates these muscarinic receptors. By doing so, it mimics the effects of acetylcholine, a neurotransmitter that naturally activates these receptors. The activation of M2 and M3 receptors leads to several physiological responses, including increased smooth muscle tone and contraction. Bethanechol is commonly used to stimulate bladder contractions in individuals with urinary retention or certain bladder disorders. By activating the M3 receptors in the bladder, it increases the tone of the detrusor muscle and causes the bladder to contract, thereby promoting urination. In addition to its effects on the urinary system, Bethanechol can also affect smooth muscles in other organs, such as the gastrointestinal tract. It can increase the muscular contractions of the gastrointestinal tract, which may be beneficial in certain conditions involving reduced motility, such as postoperative ileus or constipation. Possible side effects of using bethanechol may include belching, blurred vision, dizziness, and headache.

Proteins
Inositol 1,4,5-trisphosphate receptor type 1 (ITPR1, Q14643); Protein kinase C alpha type (PRKCA, P17252); Voltage-dependent P/Q-type calcium channel subunit alpha-1A (CACNA1A, O00555); Voltage-dependent L-type calcium channel subunit beta-1 (CACNB1, Q02641); Voltage-dependent calcium channel subunit alpha-2/delta-2 (CACNA2D2, Q9NY47); Myosin light chain kinase, smooth muscle (MYLK, Q15746); Muscarinic acetylcholine receptor M3 (CHRM3, P20309); Myosin light chain 3 (MYL3, P08590); Calmodulin-1 (CALM1, P0DP23); Serine/threonine-protein phosphatase PP1-beta catalytic subunit (PPP1CB, P62140); Phospholipase; Calmodulin; Kinase

Genes in the diagram
GNAQ, PLCB1

Compounds and other labels in the diagram
Activation; Bethanechol; Calcium; diacylglycerol; Inositol 1,4,5-trisphosphate; Magnesium; Manganese; Phosphatidylinositol 4,5-bisphosphate; Protein

References
PMID 29126136, PMID 34816481, PMID 6385987, PMID 7925473, PMID 12508121, PMID 3417683, PMID 3357795, PMID 2789520, PMID 11118617, PMID 10760467, PMID 9628581, PMID 10198165, PMID 8575746, PMID 9160829